Compound: Licodione
KEGG compound C01592
Also called: 1-(2,4-Dihydroxyphenyl)-3-(4-hydroxyphenyl)propane-1,3-dione

[Properties]
Formula: C15H12O5
Exact mass: 272.0685
Mol weight: 272.25

[Reactions]
S-Adenosyl-L-methionine + Licodione <=> S-Adenosyl-L-homocysteine + 2'-O-Methyllicodione (R03623, EC 2.1.1.65)
Liquiritigenin + [Reduced NADPH---hemoprotein reductase] + Oxygen <=> Licodione + [Oxidized NADPH---hemoprotein reductase] + H2O (R07198, EC 1.14.14.162)

[Classification]
Lipids > PK  Polyketides > PK12 Flavonoids > PK1212 Chalcones and dihydrochalcones

[Cross-references]
CAS: 61153-76-2
PubChem: 4747
ChEBI: 18131
LIPIDMAPS: LMPK12120396
KNApSAcK: C00006994
J-GLOBAL: J18.305I
